Reaction: protein-N6,N6-dimethyl-L-lysine:acceptor oxidoreductase (demethylating)
KEGG reaction R12462

Equation:
Protein N6,N6-dimethyl-L-lysine + 2 Acceptor + 2 H2O <=> Protein lysine + 2 Formaldehyde + 2 Reduced acceptor

Compounds:
  H2O (C00001, H2O)
  Acceptor (C00028)
  Reduced acceptor (C00030)
  Formaldehyde (C00067, CH2O)
  Protein lysine (C02188, C7H13N3O2R2)
  Protein N6,N6-dimethyl-L-lysine (C05545, C9H17N3O2R2)

Substrate-product pairs:
  Protein lysine / Protein N6,N6-dimethyl-L-lysine (RC03038)

Enzymes:
  [histone H3]-N6,N6-dimethyl-L-lysine4 FAD-dependent demethylase (EC 1.14.99.66)

Comment:
  two-step reaction (see R12463+R12464)
